Reaction: H(+) (MNXM1) + 12-oxo-leukotriene B4 (MNXM6635) + O2 (MNXM735438) + NADPH (MNXM738702) = NADP(+) (MNXM5) + 12-oxo-20-hydroxy-leukotriene B4 (MNXM734273) + H2O (WATER)
Mass and charge balanced.
Compounds:
- H(+) (MNXM1; mnx:PROTON), H, charge 1, SMILES [H+]
- 12-oxo-leukotriene B4 (MNXM6635; chebi:133309), C20H29O4, charge -1, SMILES CCCCC/C=C\CC(=O)/C=C/C=C/C=C\[C@@H](O)CCCC(=O)[O-]
- O2 (MNXM735438; chebi:15379), O2, charge 0, SMILES O=O
- NADPH (MNXM738702; chebi:57783), C21H26N7O17P3, charge -4, SMILES NC(=O)C1=CN([C@@H]2O[C@H](COP(=O)([O-])OP(=O)([O-])OC[C@H]3O[C@@H](N4C=NC5=C4N=CN=C5N)[C@H](OP(=O)([O-])[O-])[C@@H]3O)[C@@H](O)[C@H]2O)C=CC1
- NADP(+) (MNXM5; chebi:58349), C21H25N7O17P3, charge -3, SMILES NC(=O)C1=CC=C[N+]([C@@H]2O[C@H](COP(=O)([O-])OP(=O)([O-])OC[C@H]3O[C@@H](N4C=NC5=C4N=CN=C5N)[C@H](OP(=O)([O-])[O-])[C@@H]3O)[C@@H](O)[C@H]2O)=C1
- 12-oxo-20-hydroxy-leukotriene B4 (MNXM734273; biggM:CE5138), C20H29O5, charge -1, SMILES O=C([O-])CCC[C@@H](O)/C=C\C=C\C=C\C(=O)C/C=C\CCCCCO
- H2O (WATER; mnx:WATER), H2O, charge 0, SMILES [H]O[H]

The same reaction in each source database:
- BiGG: H2O H2O + Nicotinamide adenine dinucleotide phosphate + 12-oxo-20-hydroxy-leukotriene B4 = H+ + Nicotinamide adenine dinucleotide phosphate - reduced + O2 O2 + 12-oxo-leukotriene B4
- VMH: O2 + h + Nicotinamide adenine dinucleotide phosphate - reduced + 12-oxo-leukotriene B4 => Water + Nicotinamide adenine dinucleotide phosphate + 12-oxo-20-hydroxy-leukotriene B4

Names: RE3018

Source identifiers: BiGG RE3018C, BiGG RE3018R, VMH RE3018C, VMH RE3018R
MetaNetX MNXR103772
